Pathway figure: Precision-medicine framework based on the CONB model, aligning immune-biotype biomarkers for patient stratification with targeted neuroimmune therapies and anticipated behavioral outcomes
Paper: Cross-Organ Neuroimmunology of Behavior. Xuanming Guo, et al. Annu Rev Immunol. 2026 Apr;44(1). PMC13262115, F3
Text mining of the figure suggests these Homo sapiens genes: TNF, CRH, CRP

Caption: Precision-medicine framework based on the CONB model, aligning immune-biotype biomarkers for patient stratification with targeted neuroimmune therapies and anticipated behavioral outcomes. (Panel A) Patient biomarkers and stratification. Three distinct immune-biotypes are identified based on peripheral biomarker profiles. Inflammatory biotype (~35% patients) characterized by elevated high-sensitivity C-reactive protein (hs-CRP >5mg/L), interleukin-6 (IL-6), and tumor necrosis factor-α (TNF-α), representing systemic inflammation-driven neuropsychiatric symptoms. Autoimmune biotype (~20% patients) defined by presence of brain-reactive autoantibodies, anti-NMDA receptor antibodies (Anti-NMDAR), and anti-thyroid peroxidase antibodies (Anti-TPO), indicating autoimmune-mediated CNS involvement. Gut dysbiosis biotype (~20% patients) identified through altered microbiome signatures, reduced short-chain fatty acids (SCFAs), and elevated lipopolysaccharide (LPS) levels, reflecting gut-brain axis dysfunction. (Panel B) Mechanism-driven targeted therapies. Biomarker-guided therapeutic interventions target specific CONB network components. Anti-cytokin biologics including anti-TNF (infliximab) and anti-IL-6 receptor (tocilizumab) agents block systemic inflammatory pathways for inflammatory biotype patients. JAK inhibitors (tofacitinib) simultaneously suppress cytokine signaling and stress-induced myelopoiesis from bone marrow nodes. B-cell depletion therapy (rituximab) eliminates autoantibody-producing cells in autoimmune biotype patients. Microbiome interventions including psychobiotics (Lactobacillus helveticus, Bifidobacterium longum) and fecal microbiota transplantation (FMT) restore gut-brain axis homeostasis. Vagus nerve stimulation (VNS) activates the cholinergic anti-inflammatory pathway, modulating spleen-mediated immune responses across multiple biotypes. (Panel C) Scientific and clinical outcomes. Targeted interventions aim to restore behavioral homeostasis through distinct but complementary mechanisms. Improved mood and reduced depression result from normalized cytokine signaling and restored monoaminergic neurotransmission. Enhanced cognitive function emerges from reduced neuroinflammation, decreased microglial activation, and improved synaptic plasticity. Increased stress resilience follows HPA axis normalization and enhanced cholinergic anti-inflammatory responses. Reduced anhedonia correlates with restored dopaminergic signaling in reward circuits. Decreased anxiety symptoms accompany normalized glutamate homeostasis and reduced amygdalar hyperactivation. Biomarker normalization, including reduced inflammatory markers (CRP, IL-6), serves as objective measures of therapeutic efficacy
